Pathway figure: The key proteins and signaling pathways involved in mitochondrial dynamics
Paper: The impact of mitochondrial dysfunction on osteoarthritis cartilage: current insights and emerging mitochondria-targeted therapies. Siyuan Tan, et al. Bone Res. 2025;13(NA). PMC12399774, F4
Candidate Homo sapiens genes, from OCR of the figure and alias matching: TRPV4, SIRT1, SIRT3, MFN1, MFN2, OPA1
Candidate Mus musculus genes, from OCR of the figure and alias matching: Trpv4, Il1, Sirt1, Sirt3, Mfn1, Mfn2, Opa1

Caption: Summary of the key proteins and signaling pathways involved in mitochondrial dynamics. Mitochondrial fission is mainly mediated by DRP1, which binds to the OMM in a ring-like structure, and then the organelle divides into two separate mitochondria. OPA1, together with MFN1/2, mediates mitochondrial fusion, with MFN1/2 mainly regulating OMM fusion and OPA1 primarily controlling IMM fusion. Red arrows indicate activation or upregulation of pathway; while blue lines indicate repression or inhibition of the pathway. OMM, outer mitochondrial membrane; IMM, inner mitochondrial membrane; DRP1, Dynamin-Related Protein 1; MFN1 and MFN2, mitofusin 1 and mitofusin 2; OPA1, Optic Atrophy Protein 1
